Pathway figure: Lost and Found: Piwi and Argonaute Pathways in Flatworms
Paper: Lost and Found: Piwi and Argonaute Pathways in Flatworms. Santiago Fontenla, et al. Front Cell Infect Microbiol. 2021;11:653695. PMC8191739, F8
Possible Caenorhabditis elegans genes, matched automatically to the figure's text: mut-7, hen-1, prg-1, tsn-1

Caption: Piwi-interacting RNA pathways. (A) PiRNA pathway in D. melanogaster. PiRNA precursors are cleaved by a protein of the mitochondrial membrane, Zucchini (Zuc) producing the primary piRNAs that are loaded into Aub, maturation of piRNA requires the 2-O methylation and cleavage of the piRNA 3’ end by HEN1 and NBR (MUT7), respectively. The primary piRNA and Aub form the piRISC, secondary piRNAs are generated in a slicer-dependent amplification loop that silence cytoplasmic TE transcripts named “Ping-Pong” cycle (). (B) PiRNA pathway in C. elegans. In the cytoplasm, piRNAs are bounded by a PRG protein and methylated at the 3’ end by HEN1. The processed piRNA with PRG form the piRISC that will cleavage target RNA, target recognition is followed by the generation of secondary siRNAs mediated by RdRPs (). Circles indicate species with missing homologous genes (“Species Distribution Code” box). A ‘shape’ code was used to indicate predicted function of factors (“Protein Function Code” box).
